Pathway: L-tryptophan degradation via pyruvate pathway
Organism: Escherichia coli (strain K12 / DH10B)

Class: Amino-acid degradation

Sub-pathway: indole and pyruvate from L-tryptophan
Step 1 of 1: Tryptophanase, gene tnaA (ECDH10B_3895), UniProt B1X9T7, EC 4.1.99.1
  L-tryptophan + H2O = indole + pyruvate + NH4(+) [RHEA:19553]
  Cofactors: pyridoxal 5'-phosphate
  Evidence for the pathway: by sequence model
